Organism: Mycobacterium sp. (strain KMS)

Sub-pathway: CO(2) and NH(3) from urea (urease route)
Step 1 of 1: Urease subunit gamma, gene ureA (Mkms_2851), UniProt A1UGT7, EC 3.5.1.5
  urea + 2 H2O + H(+) = hydrogencarbonate + 2 NH4(+) [RHEA:20557]
  Location: Cytoplasm
  Evidence for the pathway: by sequence model
Step 1 of 1: Urease subunit beta, gene ureB (Mkms_2850), UniProt A1UGT6, EC 3.5.1.5
  urea + 2 H2O + H(+) = hydrogencarbonate + 2 NH4(+) [RHEA:20557]
  Location: Cytoplasm
  Evidence for the pathway: by sequence model
Step 1 of 1: Urease subunit alpha, gene ureC (Mkms_2849), UniProt A1UGT5, EC 3.5.1.5
  urea + 2 H2O + H(+) = hydrogencarbonate + 2 NH4(+) [RHEA:20557]
  Cofactors: Ni cation
  Location: Cytoplasm
  Evidence for the pathway: by sequence model

Pathway: urea degradation (nitrogen metabolism) in Mycobacterium sp. (strain KMS).
